Participants:
- (5Z,8Z,11Z,14Z)-eicosatetraenoate [arachidonate]: CHEBI:32395; formula C20H31O2, charge -1; SMILES CCCCC/C=C\C/C=C\C/C=C\C/C=C\CCCC(=O)[O-]
- O2 [dioxygen]: CHEBI:15379; formula O2, charge 0; SMILES O=O
- 15-hydroperoxy-(5Z,8Z,11Z,13E)-eicosatetraenoate [15-HPETE(1−)]: CHEBI:90821; formula C20H31O4, charge -1; SMILES CCCCCC(/C=C/C=C\C/C=C\C/C=C\CCCC(=O)[O-])OO
Reaction SMILES (left to right): CCCCC/C=C\C/C=C\C/C=C\C/C=C\CCCC(=O)[O-].O=O>>CCCCCC(/C=C/C=C\C/C=C\C/C=C\CCCC(=O)[O-])OO
Status: approved, chemically balanced.

Enzymes curated in Swiss-Prot (1 proteins, 1 organisms):
- Homo sapiens (Human): ALOX15B, Polyunsaturated fatty acid lipoxygenase ALOX15B (O15296; physiological direction left-to-right; experimental; PMID:10542053)

Literature: PMID:10542053, PMID:27435673

These participants make up RHEA:48832: (5Z,8Z,11Z,14Z)-eicosatetraenoate + O2 = 15-hydroperoxy-(5Z,8Z,11Z,13E)-eicosatetraenoate
General form of 2 reaction(s):
- (5Z,8Z,11Z,14Z)-eicosatetraenoate + O2 = (15S)-hydroperoxy-(5Z,8Z,11Z,13E)-eicosatetraenoate (RHEA:16869)
- (5Z,8Z,11Z,14Z)-eicosatetraenoate + O2 = (15R)-hydroperoxy-(5Z,8Z,11Z,13E)-eicosatetraenoate (RHEA:42284)
